Polypeptide chain elongation in Actinobacillus succinogenes (strain ATCC 55618 / DSM 22257 / CCUG 43843 / 130Z)

Class: Protein biosynthesis

Member: Elongation factor P, gene efp (Asuc_2107), UniProt A6VR54
  Location: Cytoplasm
  Function: Involved in peptide bond synthesis. Alleviates ribosome stalling that occurs when 3 or more consecutive Pro residues or the sequence PPG is present in a protein, possibly by augmenting the peptidyl transferase activity of the ribosome. Modification of Lys-34 is required for alleviation.
  Evidence for the pathway: by sequence model
